MNXR97055: Cytidylate kinase (dCMP)

Reaction: CDP (MNXM1102191) + ADP (MNXM40333) + dCDP (MNXM411) = CTP (MNXM1103718) + dCMP (MNXM266) + ATP (MNXM3)
Not balanced or not checked.

The same reaction in each source database:
- BiGG CYTK2_2 (Cytidylate kinase (dCMP)): ADP C10H12N5O10P2 + CDP C9H12N3O11P2 + DCDP C9H12N3O10P2 = ATP C10H12N5O13P3 + CTP C9H12N3O14P3 + DCMP C9H12N3O7P
